PIGR (polymeric immunoglobulin receptor)
Signalling relations curated in SPIKE. Organism: Homo sapiens.

- Interacts with: SGK1 (Y2H) [PMID 17145710, 17353931]